# MID1
Type: protein
Organism: Homo sapiens
Identifier: O15344
Protein name: E3 ubiquitin-protein ligase MID1

Targets:
MID1 destabilizes HMG20B by polyubiquitination. PMID 28760657
MID1 destabilizes PPP2CA by ubiquitination. PMID 11685209
MID1 down-regulates the quantity of PTPN1 by ubiquitination. PMID 34434118